Wnt2
Organism: Mus musculus
Protein name: Protein Wnt-2

Receptors in cell-cell communication lists:
- Fzd1 (Frizzled-1): listed by Baccin 2020, Cain 2020, CellTalkDB, ConnectomeDB2025, NicheNet v1, OmniPath ligrecextra, Skelly 2018, Yuzwa 2016; inferred from the human pair; predicted; stimulation; Cytokine; secreted ligand; curators' verdict: correct; PMID 24032637, 10557084
- Fzd9 (Frizzled-9): listed by Baccin 2020, Cain 2020, CellTalkDB, ConnectomeDB2025, NicheNet v1, OmniPath ligrecextra, Skelly 2018, Yuzwa 2016; inferred from the human pair; predicted; stimulation; Cytokine; secreted ligand; curators' verdict: correct; PMID 12138115, 23331499, 19038973
- Fzd5 (Frizzled-5): listed by Baccin 2020, Cain 2020, CellTalkDB, ConnectomeDB2025, NicheNet v1, OmniPath ligrecextra, Skelly 2018; inferred from the human pair; predicted; stimulation; Cytokine; secreted ligand; curators' verdict: correct; PMID 21771809, 11092808, 24032637, 18302287
- Fzd8 (Frizzled-8): listed by Baccin 2020, Cain 2020, CellTalkDB, ConnectomeDB2025, NicheNet v1, OmniPath ligrecextra, Skelly 2018; inferred from the human pair; predicted; stimulation; Cytokine; ecm ligand; curators' verdict: not expressed; PMID 28553956, 23815780
- Fzd7 (Frizzled-7): listed by Baccin 2020, Cain 2020, CellTalkDB, NicheNet v1, OmniPath ligrecextra, Skelly 2018; predicted; stimulation; Cytokine; secreted ligand; curators' verdict: incorrect; PMID 30191337, 23815780
- Lrp6 (Low-density lipoprotein receptor-related protein 6): listed by Cain 2020, ConnectomeDB2025, NicheNet v1, Skelly 2018; inferred from the human pair; predicted; PMID 20713706
- Fzd4 (Frizzled-4): listed by CellTalkDB, ConnectomeDB2025, NicheNet v1; inferred from the human pair; predicted; PMID 24032637, 18302287
- Lrp5 (Low-density lipoprotein receptor-related protein 5): listed by CellTalkDB, ConnectomeDB2025, NicheNet v1; inferred from the human pair; predicted; PMID 20018874, 33545636
- Fzd1+Lrp5: listed by CellChatDB v2, LIANA mouse consensus; WNT signalling; secreted signaling; KEGG: mmu04310; PMID 23209147
- Fzd1+Lrp6: listed by CellChatDB v2, LIANA mouse consensus; WNT signalling; secreted signaling; KEGG: mmu04310; PMID 23209147
- Fzd10+Lrp5: listed by CellChatDB v2, LIANA mouse consensus; WNT signalling; secreted signaling; KEGG: mmu04310; PMID 23209147
- Fzd10+Lrp6: listed by CellChatDB v2, LIANA mouse consensus; WNT signalling; secreted signaling; KEGG: mmu04310; PMID 23209147
- Fzd2 (Frizzled-2): listed by CellTalkDB, ConnectomeDB2025; inferred from the human pair; PMID 24032637, 32766155
- Fzd2+Lrp5: listed by CellChatDB v2, LIANA mouse consensus; WNT signalling; secreted signaling; KEGG: mmu04310; PMID 23209147
- Fzd2+Lrp6: listed by CellChatDB v2, LIANA mouse consensus; WNT signalling; secreted signaling; KEGG: mmu04310; PMID 23209147
- Fzd3 (Frizzled-3): listed by CellTalkDB, NicheNet v1; predicted; PMID 24032637, 19038973
- Fzd3+Lrp5: listed by CellChatDB v2, LIANA mouse consensus; WNT signalling; secreted signaling; KEGG: mmu04310; PMID 23209147
- Fzd3+Lrp6: listed by CellChatDB v2, LIANA mouse consensus; WNT signalling; secreted signaling; KEGG: mmu04310; PMID 23209147
- Fzd4+Lrp5: listed by CellChatDB v2, LIANA mouse consensus; WNT signalling; secreted signaling; KEGG: mmu04310; PMID 23209147
- Fzd4+Lrp6: listed by CellChatDB v2, LIANA mouse consensus; WNT signalling; secreted signaling; KEGG: mmu04310; PMID 23209147
- Fzd5+Lrp5: listed by CellChatDB v2, LIANA mouse consensus; WNT signalling; secreted signaling; KEGG: mmu04310; PMID 23209147
- Fzd5+Lrp6: listed by CellChatDB v2, LIANA mouse consensus; WNT signalling; secreted signaling; KEGG: mmu04310; PMID 23209147
- Fzd6+Lrp5: listed by CellChatDB v2, LIANA mouse consensus; WNT signalling; secreted signaling; KEGG: mmu04310; PMID 23209147
- Fzd6+Lrp6: listed by CellChatDB v2, LIANA mouse consensus; WNT signalling; secreted signaling; KEGG: mmu04310; PMID 23209147
- Fzd7+Lrp5: listed by CellChatDB v2, LIANA mouse consensus; WNT signalling; secreted signaling; KEGG: mmu04310; PMID 23209147
- Fzd7+Lrp6: listed by CellChatDB v2, LIANA mouse consensus; WNT signalling; secreted signaling; KEGG: mmu04310; PMID 23209147
- Fzd8+Lrp5: listed by CellChatDB v2, LIANA mouse consensus; WNT signalling; secreted signaling; KEGG: mmu04310; PMID 23209147
- Fzd8+Lrp6: listed by CellChatDB v2, LIANA mouse consensus; WNT signalling; secreted signaling; KEGG: mmu04310; PMID 23209147
- Fzd9+Lrp5: listed by CellChatDB v2, LIANA mouse consensus; WNT signalling; secreted signaling; KEGG: mmu04310; PMID 23209147
- Fzd9+Lrp6: listed by CellChatDB v2, LIANA mouse consensus; WNT signalling; secreted signaling; KEGG: mmu04310; PMID 23209147
- Sfrp1 (Secreted frizzled-related protein 1): listed by NicheNet v1, Yuzwa 2016; predicted
- A0A0N4SUL9: listed by OmniPath ligrecextra; stimulation; PMID 32196115, 15578921, 20713706, 23209147
- Fzd6 (Frizzled-6): listed by ConnectomeDB2025; inferred from the human pair; PMID 24873871
- Ror2 (Tyrosine-protein kinase transmembrane receptor ROR2): listed by NicheNet v1; predicted